Ortholog: probable RNA-binding protein EIF1AD
KEGG ortholog K15025
Symbol: EIF1AD

[Functional classification]
KEGG Orthology (KO) > Not Included in Pathway or Brite > Unclassified: genetic information processing > Translation

[Genes in model organisms]
Homo sapiens (human): EIF1AD
Mus musculus (house mouse): Eif1ad
Drosophila melanogaster (fruit fly): CG31957
Caenorhabditis elegans (nematode): ZK856.11
Arabidopsis thaliana (thale cress): AT2G40780
Rattus norvegicus (rat): Eif1ad
Danio rerio (zebrafish): eif1ad
Schizosaccharomyces pombe (fission yeast): tif1102
Oryza sativa japonica (Japanese rice): 4331384

[References]
Smirnova EV et al. Novel protein haponin regulates cellular response to oxidative stress. Dokl Biochem Biophys 440:225-7 (2011) doi:10.1134/S1607672911050097
Rakitina TV et al. [Haponin (eIF1AD) interacts with glyceraldehyde 3-phosphate dehydrogenase in the CHO-K1 cell line]. Bioorg Khim 36:312-8 (2010) doi:10.1134/S1068162010030027
